Possible Homo sapiens genes, matched automatically to the figure's text: HRAS, EGFR, LDLR, CD81, CLDN1, OCLN
Possible Mus musculus genes, matched automatically to the figure's text: Hras, Egfr, Ldlr, Cd81, Cldn1, Ocln

Caption: Cellular entry of HCV particles. HCV virion is associated with lipoproteins to form a complex particle that has been called lipoviroparticle (LVP). It initiates its life cycle by binding to glycosaminoglycans (GAGs). Then the virus can follow either a productive or a non-productive pathway. In the non-productive pathway, the lipoprotein component of the viral particle interacts with the LDL receptor (LDL-R) and the virion is rapidly internalized and potentially sent to a degradation pathway. The productive pathway is a complex multistep process involving a series of specific cellular entry factors, which include SRB1, CD81, tight-junction proteins, CLDN1 and OCLN, as well as other cellular factors not represented in this figure. After binding to several components of the host cell, HCV particle is internalized by clathrin-mediated endocytosis and fusion takes place in early endosomes.
Paper: Hepatitis C Virus Life Cycle and Lipid Metabolism. Costin-Ioan Popescu, et al. Biology (Basel). 2014 Dec;3(4):892-921. PMC4280516, F2
Pathway figure: Cellular entry of HCV particles
